Relations of Homo sapiens 1-phosphatidyl-1D-myo-inositol 4-phosphate in HumanCyc, through Pathway Commons
The pairs below are inferred automatically from reactions and complexes. Any citations are for those, not for the pair itself.

1-phosphatidyl-1D-myo-inositol 4-phosphate is used to produce 1,2-diacyl-sn-glycerol; 1D-myo-inositol 1,4-bisphosphate(4-).